APLNR-OPRL1 complex
Homo sapiens, CORUM

The apelin receptor (APJ) and the opioid-related nociceptin receptor 1 (ORL1) are family A G protein-coupled receptors that participate in a variety of physiological processes. APJ and ORL1 heterodimerize in HEK293 cells. The APJ-ORL1 heterodimer is selectively activated by apelin-13, which causes the dimer to couple to G(alpha)i proteins and reduce the recruitment of GRKs and beta-arrestins to the dimer. The APJ-ORL1 dimer exhibits biased signaling, in which G protein-dependent signaling pathways override beta-arrestin-dependent signaling pathways. APJ can activate G(alpha)i/o and G(alpha)q G proteins]. Coupling of AJP to G(alpha)i/o G proteins activates Akt and ERK, inactivates protein kinase A (PKA) and decreases cAMP production. The coupling of AJP to G(alpha)q proteins activates the PLCbeta-protein kinase C (PKC) pathway to modulate the function of the Na+-H+ exchanger and the Na+-Ca2+ exchanger; these actions mediate the inotropic effect of apelin on the rat heart (PMID: 37364634).

Functions: cAMP biosynthetic process; G protein-coupled receptor signaling pathway; regulation of blood pressure; G protein-coupled opioid receptor signaling pathway; apelin receptor signaling pathway
Disease: APJ and ORL1 are both involved in the regulation of feeding behavior and blood pressure, cardiac contractility, obesity, stress-related psychiatric disorders including depression and anxiety, analgesia and drug and alcohol dependence (PMID: 37364634).
Cell line: HEK293 cells
Purification: bioluminescence resonance energy transfer; coimmunoprecipitation; fluorescent resonance energy transfer
Reference: PMID 37364634

Subunits (2):
- APLNR (apelin receptor): Apelin receptor
- OPRL1 (opioid related nociceptin receptor 1): Nociceptin receptor
